An enzyme

This enzyme is vinylphenol reductase.
EC 1.3.1.131
Also called: vprA (gene name)

Orthologs
vinylphenol reductase (VPR, K29167)
